CDC25C: pathway-derived functional interactions
Reactome functional interaction network. Organism: Homo sapiens.

CDC25C acts on [catalysis] CCNB1, CDK1.
CDC25C is acted on by [activation, catalysis] CHEK1, CHEK2, PLK1, PLK3.
CDC25C is acted on by [expression control] SP1.
CDC25C is functionally linked, without direction, to [catalysis, inhibition] CDK5, CDK5R1.
CDC25C is functionally linked, without direction, to [same complex, shared input] PKN1, SFN, YWHAB, YWHAE, YWHAG, YWHAH, YWHAQ, YWHAZ.
CDC25C is inhibited by (-) [inhibition] GADD45A, GADD45B, GADD45G, GTSE1.